Class: enzyme

Ligands:
AZ191 (inhibitor, inhibition, selective; pIC50 7.8; human; PMID 25738750)
compound 17 [PMID: 23642479] (inhibitor, inhibition; pIC50 8.1; human; PMID 23642479)
compound 3b [PMID: 23454515] (inhibitor, inhibition; pIC50 7.1; human; PMID 23454515)
compound 68 [PMID: 24900699] (inhibitor, inhibition; pIC50 9.6; human; PMID 24900699)
compound 72 [WO2013026806] (inhibitor, inhibition; pIC50 9.6; human)
harmine (inhibitor, inhibition; pIC50 6.8; human; PMID 19796173)
voruciclib (inhibitor, inhibition, non-selective; pIC50 7.0; human; PMID 26606677)

Target: dual specificity tyrosine phosphorylation regulated kinase 1B
Family: Dyrk1 subfamily
Genes: human DYRK1B; mouse Dyrk1b; rat Dyrk1b